BMP signal transduction
BMP signaling in mesenchymal stem cell differentiation and bone formation. Maureen Beederman, et al. J Biomed Sci Eng. ;6(8A):32-52. PMC4725591, Figure 2

Schematic representation of BMP signal transduction. Upon BMP ligand binding to Type II BMP receptors, Type I BMP receptors are cross-phosphorylated, recruiting R-Smads (Smads 1/5/8) to the intracellular domain of the Type I receptor and initiating signal transduction via phosphorylation. Activated R-Smads then form a heteromeric complex with Co-Smads (Smad 4) before translocating to the nucleus to regulate gene expression. Inhibitory Smads (Smads 6/7) reside in the nucleus, migrate to the cytoplasm and negatively regulate BMP signaling by inhibiting signal transduction at several points along the pathway. The Type I and Type II receptors thought to be involved in BMP9 signal transduction are highlighted.

Text mining of the figure suggests these Homo sapiens genes: SMAD1, SMAD4, SMAD5, SMAD6, SMAD7
